2-oxoglutarate dehydrogenase, mitochondrial (OGDH, UniProt Q02218)

Organism: Homo sapiens
Cofactors: Thiamine pyrophosphate
EC: 1.2.4.2

Reactions catalysed
Lipoamide + Oxoadipic acid => S-Glutaryldihydrolipoamide + Carbon dioxide

Function
The 2-oxoglutarate dehydrogenase complex catalyzes the overall conversion of 2-oxoglutarate to succinyl-CoA and CO(2). It contains multiple copies of three enzymatic components: 2-oxoglutarate dehydrogenase (E1), dihydrolipoamide succinyltransferase (E2) and lipoamide dehydrogenase (E3).